A biochemical reaction

## Equation
S-Adenosyl-L-methionine + (S)-Norlaudanosoline <=> S-Adenosyl-L-homocysteine + (S)-6-O-Methylnorlaudanosoline

## Compounds
- S-Adenosyl-L-methionine (C00019, C15H22N6O5S)
- S-Adenosyl-L-homocysteine (C00021, C14H20N6O5S)
- (S)-Norlaudanosoline (C02916, C16H17NO4)
- (S)-6-O-Methylnorlaudanosoline (C06517, C17H19NO4)

## Substrate-product pairs
- S-Adenosyl-L-methionine / S-Adenosyl-L-homocysteine (RC00003)
- (S)-Norlaudanosoline / (S)-6-O-Methylnorlaudanosoline (RC00392)

## Pathways
- Isoquinoline alkaloid biosynthesis (map00950)
- Biosynthesis of secondary metabolites (map01110)

This reaction is S-adenosyl-L-methionine:(RS)-norcoclaurine 6-O-methyltransferase.
KEGG reaction R05214

## Enzymes
- (RS)-norcoclaurine 6-O-methyltransferase (EC 2.1.1.128)

## Orthologs
- (RS)-norcoclaurine 6-O-methyltransferase (K13383)
